mechanisms of transcriptional repression by dna methylation
Signed pathway graph from BioCarta. Organism: Homo sapiens.
Genes (1): MBD1

MBD1 promotes (+) negative regulation of transcription (process)
MeCP1 promotes (+) histone deacetylation (process)
Sin3/HDAC promotes (+) histone deacetylation (process)
histone deacetylation promotes (+) negative regulation of transcription (process)